bty (ZFIN:ZDB-GENE-020620-2)
Organism: Danio rerio
Type: Gene Ontology causal activity model

Annotated activities:
- bty acts causally upstream of or within erythrocyte differentiation [PMID 15890331]